aminoacyl-tRNA hydrolase (EC 3.1.1.29): catalytic mechanism

Peptidyl-tRNA hydrolase (PTH) is a bacterial enzyme that cleaves peptidyl-tRNA or N-acyl-aminoacyl-tRNA to yield free peptides or N-acyl-amino acids and tRNA. The natural substrate for this enzyme may be peptidyl-tRNA which drop off the ribosome during protein synthesis [PMID:1833189, PMID:8635758]. Bacterial PTH has been found to be evolutionary related to a yeast protein [PMID:8563640].
Reference protein: Peptidyl-tRNA hydrolase, pth (P0A7D1) of Escherichia coli (strain K12)
Reaction: N-Substituted aminoacyl-tRNA (CHEBI:16956) + water (CHEBI:15377) => transfer RNA (CHEBI:17843) + N-acyl-L-alpha-amino acid (CHEBI:48927)

Mechanism proposal 1 (rating 3 of 3): His20 abstracts a proton from a proximal water molecule. The resulting hydroxyl nucleophilically attacks the carbon of the scissile ester. The tetrahedral intermediate then collapses to form the products.
Step 1. 
References: Crystal structure at 1.2Aresolution and active site mapping of Escherichia coli peptidyl-tRNA hydrolase (PMID:9303320); New protein functions in yeast chromosome VIII. (PMID:8563640); Peptidyl-tRNA hydrolase is involved in lambda inhibition of host protein synthesis. (PMID:1833189); Structural basis for the substrate recognition and catalysis of peptidyl-tRNA hydrolase. (PMID:22923517); Unraveling the stereochemical and dynamic aspects of the catalytic site of bacterial peptidyl-tRNA hydrolase. (PMID:28096445); Essential role of histidine 20 in the catalytic mechanism of Escherichia coli peptidyl-tRNA hydrolase. (PMID:15078105); Small molecule binding, docking, and characterization of the interaction between Pth1 and peptidyl-tRNA. (PMID:24256814); The mode of inhibitor binding to peptidyl-tRNA hydrolase: binding studies and structure determination of unbound and bound peptidyl-tRNA hydrolase from Acinetobacter baumannii. (PMID:23844024)

Catalytic residues:
- Asn69 (Asn68 in PDB 2pth chain A, CATH 3.40.50.1470): electrostatic stabiliser
- Asn115 (Asn114 in PDB 2pth chain A, CATH 3.40.50.1470): electrostatic stabiliser
- Asp94 (Asp93 in PDB 2pth chain A, CATH 3.40.50.1470): electrostatic stabiliser, modifies pKa
- His21 (His20 in PDB 2pth chain A, CATH 3.40.50.1470): proton shuttle (general acid/base)
